A biochemical reaction

## Equation
Glycocholate + H2O <=> Cholic acid + Glycine

## Compounds
* H2O (C00001, H2O)
* Glycine (C00037, C2H5NO2)
* Cholic acid (C00695, C24H40O5)
* Glycocholate (C01921, C26H43NO6)

## Substrate-product pairs
* Cholic acid / Glycocholate (RC00090)
* Glycine / Glycocholate (RC00096)

## Pathways
* Primary bile acid biosynthesis (map00120)
* Metabolic pathways (map01100)

The reaction described above: glycocholate amidohydrolase
KEGG reaction R05835

## Enzymes
* choloylglycine hydrolase (EC 3.5.1.24)

## Orthologs
* choloylglycine hydrolase (cbh, bsh, K01442)

## Cross-references
* RHEA: 19356
